A KEGG reference pathway (all organisms)

## Interactions and regulation
Key: -> activation, -| inhibition, => induced expression, =| repressed expression, --- binding, -+- dissociation, ..> indirect effect, -/- lost interaction, ... state change.
HHEX ..> IPF1
IPF1 => NR5A2
HLXB9 ..> IPF1
ONECUT1 => IPF1
ONECUT1 => TCF2; NEUROG3
NEUROG3 => NKX2-2; PAX6; PAX4; NEUROD1
NKX2-2 ..> NKX6-1
HES1 -| NEUROG3
FOXA2 => IPF1
IPF1 => NKX6-1; NR2A1
NR2A1 => PKLR; SLC2A2
MAFA => IPF1; INS
PAX6 => IPF1; IAPP; GCK; INS
TCF1 => NR2A1; NR2A2; FOXA3
NKX2-2 => INS; GCK; IAPP
NEUROD1 => INS; GCK; IAPP

## Orthologs on the map
insulin (INS, K04526): human INS
hairy and enhancer of split 1 (HES1, K06054): human HES1
hepatocyte nuclear factor 4-alpha (NR2A1, HNF4A, K07292): human HNF4A
MFS transporter, SP family, solute carrier family 2 (facilitated glucose transporter), member 2 (SLC2A2, GLUT2, K07593): human SLC2A2
insulin promoter factor 1 (IPF1, PDX1, K07594): human PDX1
transcription factor MAFA (MAFA, K07595): human MAFA
homeobox protein HEX (HHEX, HEX, K08024): human HHEX
homeobox protein HB9 (HLXB9, HB9, K08025): human MNX1
one cut domain, family member 1 (hepatocyte nuclear factor 6) (ONECUT1, HNF6, K08026): human ONECUT1
nuclear receptor subfamily 5 group A member 2 (NR5A2, FTF, K08027): human NR5A2
neurogenin 3 (NEUROG3, K08028): human NEUROG3
homeobox protein Nkx-2.2 (NKX2-2, K08029): human NKX2-2
homeobox protein Nkx-6.1 (NKX6-1, K08030): human NKX6-1
paired box protein 6 (PAX6, K08031): human PAX6
paired box protein 4 (PAX4, K08032): human PAX4
neurogenic differentiation factor 1 (NEUROD1, K08033): human NEUROD1
transcription factor 2, hepatocyte nuclear factor 1-beta (TCF2, HNF1B, K08034): human HNF1B
forkhead box protein A2, hepatocyte nuclear factor 3-beta (FOXA2, HNF3B, K08035): human FOXA2
transcription factor 1, hepatocyte nuclear factor 1-alpha (TCF1, HNF1A, K08036): human HNF1A
hepatocyte nuclear factor 4-gamma (NR2A2, HNF4G, K08037): human HNF4G
forkhead box protein A3, hepatocyte nuclear factor 3-gamma (FOXA3, HNF3G, K08038): human FOXA3
islet amyloid polypeptide (IAPP, K08039): human IAPP
class A basic helix-loop-helix protein 15 (BHLHA15, BHLHB8, K08040): human BHLHA15
pyruvate kinase isozymes R/L (PKLR, K12406) [EC 2.7.1.40]: human PKLR
glucokinase (GCK, K12407) [EC 2.7.1.2]: human GCK
regulatory factor X 6 (RFX6, K19521): human RFX6

This pathway is Maturity onset diabetes of the young.
KEGG reference pathway map04950
Class: Human Diseases > Endocrine and metabolic disease

About 2-5% of type II diabetic patients suffer from a monogenic disease with autosomal dominant inheritance. This monogenic form of type II diabetes is called maturity onset diabetes of the young (MODY). We now know that MODY is caused by heterozygous mutations in at least five genes encoding transcription factors: HNF4alpha (MODY1), HNF1alpha (MODY3), PDX1 (MODY4), HNF1beta (MODY5) and NEUROD1 (MODY6). MODY2, which is so far the only subtype not related to a transcription factor, is caused by mutations in the glucokinase gene. Mutations of MODY transcription factor genes lead to abnormal expression of genes involved in pancreatic islet development and metabolism.

## Diseases
Maturity onset diabetes of the young (MODY) (H00410)

## Related pathways
Insulin signaling pathway (map04910)
Type II diabetes mellitus (map04930)

## References
Servitja JM and Ferrer J. Transcriptional networks controlling pancreatic development and beta cell function. Diabetologia 47:597-613 (2004) doi:10.1007/s00125-004-1368-9
Habener JF et al. Minireview: transcriptional regulation in pancreatic development. Endocrinology 146:1025-34 (2005) doi:10.1210/en.2004-1576
Ashizawa S et al. PDX-1 and the pancreas. Pancreas 28:109-20 (2004) doi:10.1097/00006676-200403000-00001
Yamagata K. Regulation of pancreatic beta-cell function by the HNF transcription network: lessons from maturity-onset diabetes of the young (MODY). Endocr J 50:491-9 (2003) doi:10.1507/endocrj.50.491
PubMed ids linked to this entry: 14614204, 15028942, 15298336, 15604203
